Porphyrin metabolism in Rothia mucilaginosa ATCC 25296
Subsystem of iRM23NL: Genome-scale metabolic model of Rothia mucilaginosa DSM20746 (BioModels MODEL2310240001), a genome-scale metabolic model of Rothia mucilaginosa ATCC 25296. It holds 9 reactions and 3 genes.

reaction | equation | compartment | EC | gene rule | PMID
G1SAT: Glutamate-1-semialdehyde aminotransferase | L-Glutamate 1-semialdehyde <-> 5-Amino-4-oxopentanoate | cytosol | 5.4.3.8 | - | -
PPBNGS: Porphobilinogen synthase | 2 5-Amino-4-oxopentanoate -> 2 H2O + H+ + Porphobilinogen | cytosol | 4.2.1.24 | - | -
HMBS: Hydroxymethylbilane synthase | H2O + 4 Porphobilinogen -> Hydroxymethylbilane + 4 Ammonium | cytosol | 2.5.1.61, 4.3.1.8 | ROTMU0001_RS05320 | -
UPP3S: Uroporphyrinogen-III synthase | Hydroxymethylbilane -> H2O + Uroporphyrinogen III | cytosol | 4.2.1.75 | - | -
UPP3MT: Uroporphyrinogen methyltransferase | 2 S-Adenosyl-L-methionine + Uroporphyrinogen III -> 2 S-Adenosyl-L-homocysteine + Dihydrosirohydrochlorin + H+ | cytosol | 2.1.1.107 | cobA | -
SHCHD2: Sirohydrochlorin dehydrogenase (NAD) | Dihydrosirohydrochlorin + Nicotinamide adenine dinucleotide -> H+ + Nicotinamide adenine dinucleotide - reduced + Sirohydrochlorin | cytosol | 1.3.1.76 | cobA | -
SHCHF: Sirohydrochlorin ferrochelatase | Fe2+ + Sirohydrochlorin -> 3 H+ + Siroheme | cytosol | 4.99.1.4 | cobA | -
GLUTRR: Glutamyl-tRNA reductase | L-Glutamyl-tRNA(Glu) + H+ + Nicotinamide adenine dinucleotide phosphate - reduced -> L-Glutamate 1-semialdehyde + Nicotinamide adenine dinucleotide phosphate + TRNA (Glu) | cytosol | 1.2.1.70 | - | -
GLUTRS: Glutamyl-tRNA synthetase | ATP + L-Glutamate + TRNA (Glu) -> AMP + L-Glutamyl-tRNA(Glu) + Diphosphate | cytosol | 6.1.1.17, 6.1.1.24, 6.1.1.- | gluQRS | -